Pathway figure: The kynurenine pathway of the tryptophan metabolism
Paper: Pharmacological Therapy in Parkinson's Disease: Focus on Neuroprotection. Zsigmond Tamas Kincses, et al. CNS Neurosci Ther. 2011 Oct;17(5):345-367. PMC6493808, F3
